RAB11A: innate immunity interactions
Curated in InnateDB. Organism: Homo sapiens.

Complex of 3 interactors (physical association). far western blotting, PMID 20026645
MYO5B interacts with RAB11A (physical association). coimmunoprecipitation, epithelial cell of lung, lung adenocarcinoma cell line, PMID 17462998
RAB11A interacts with CFTR (physical association). coimmunoprecipitation, epithelial cell of lung, lung adenocarcinoma cell line, PMID 17462998; affinity chromatography technology, PMID 19398555
RAB11A interacts with Stat3 (physical association). pull down, epithelial cell, embryonic kidney cell line, PMID 24013128